Regulated operon: ycsA
Organism: Bacillus subtilis 168
Source: DBTBS 4.1

Genes
Genes Synonyms Direction Genome position Function COG ID
ycsA
+ 452830..453894 COG0473CE

Operon evidence: Northern blotting (0.9 kb transcript)
Reference: BSORF

Promoters

No Data

Terminator

Terminator sequence Absolute position Position from stop codon Free energy [kcal/mol] Downstream of
TCTGATGAATCAGGCCGGTGGCAGATGGCTGCCCCGGCCTGTCCATTTCCTTACGAAAAT
          >>>>>>>>>>>>>>    <<<<<<<<<<<<<
453900..453930
6..36
-26.7
ycsA
